Possible Homo sapiens genes, matched automatically to the figure's text: HP, NGF, FOXO1

Caption: Schematic illustrating the mechanism in which elevated HP induces apoptosis in RGCs through the regulation of the NGF signalling pathway. The protein and mRNA expression level of NGF were decreased in RGCs exposed to HP levels of 40, 60 and 80 mmHg HP; the binding of NGF to TRK receptors activate the PI3K/AKT signalling pathway. When AKT is activated by NGF-stimulated phosphorylation, it may influence RGC apoptosis in three ways. First, it may phosphorylate the target of FoxO1 to mediate cell fate decisions by regulating apoptosis. Second, AKT may phosphorylate ASK1 and reduce its activity; the kinase JNK1/2, downstream of ASK1, phosphorylates and activates FoxO1 protein, resulting in cell apoptosis. Third, the decrease in NGF may trigger reduced phosphorylation of AKT and CREB to induce RGC apoptosis. HP, hydrostatic pressure; RGC, retinal ganglion cell; NGF, nerve growth factor; AKT, protein kinase B; ASK1, apoptosis signal-regulating kinase 1; FoxO1, forkhead box O1; CREB, cAMP response element binding protein; JNK1/2, c-Jun N-terminal kinase 1/2; PI3K, phosphoinositide-3 kinase; TRK, tropomyosin receptor kinase.
Paper: High hydrostatic pressure induces apoptosis of retinal ganglion cells via regulation of the NGF signalling pathway. Hongji Liu, et al. Mol Med Rep. 2019 Jun;19(6):5321-5334. PMC6522898, F10
Pathway figure: Schematic illustrating the mechanism in which elevated HP induces apoptosis in RGCs through the regulation of the NGF signalling pathway
